Data on one enzyme class from the literature (BRENDA) (part 2 of 2)
Reaction: 6-(alpha-D-glucosaminyl)-1-phosphatidyl-1D-myo-inositol = 6-(alpha-D-glucosaminyl)-1D-myo-inositol 1,2-cyclic phosphate + 1,2-diacyl-sn-glycerol

Subunits:
- x * 39800, SDS-PAGE; Trypanosoma brucei [Fox 1986]
- dimer (alpha2, 2 * 39000, gel filtration, dominates in presence of 3-[(3-cholamidopropyl)dimethylammonio]-1-propanesulfonate); Trypanosoma brucei [Armah 2000]
- monomer (1 * 37000, SDS-PAGE); Trypanosoma brucei [Hereld 1986]
- monomer (gel filtration, dominates in presence of 3-[(3-cholamidopropyl)dimethylammonio]-1-propanesulfonate); Trypanosoma brucei [Armah 2000]
- tetramer (alph4, 4 * 39000, gel filtration, dominates in presence of Nonident P-40); Trypanosoma brucei [Armah 2000]

Molecular weight:
- 37000 Da (1 * 37000, SDS-PAGE); Trypanosoma brucei [Hereld 1986]
- 39000 Da (PAGE); Trypanosoma brucei [Armah 2000]
- 39800 Da (SDS-PAGE, visualized either by Coomassie Blue or by silver staining); Trypanosoma brucei [Fox 1986]
- 47000 Da (gel filtration, sedimentation equilibrium centrifugation, in the presence of 3-[(3-cholamidopropyl)dimethylammonio]-1-propanesulfonic acid); Trypanosoma brucei [Hereld 1986]

pH optimum:
- 10 (two maxima, one at pH 7.0 and the other at pH 10.0, that shows the highest enzyme activity); Trypanosoma brucei [Fox 1986]
- 4.5-5 (acidic enzyme form); Mus musculus [Fouchier 1990]
- 5.5-6; Arachis hypogaea [Butikofer 1993]
- 6.5-7 (neutral enzyme form); Mus musculus [Fouchier 1990]
- 7.5-8.5; Trypanosoma brucei [Hereld 1986]

pH range:
- 6.5-9.5 (about half-maximal activity at pH 6.5 and 9.5, little or no activity below pH 6); Trypanosoma brucei [Hereld 1986]
- 7-10 (pH dependence of GPI-PLC activity. Two maxima, one at pH 7.0 and the other at pH 10.0, that shows the highest enzyme activity); Trypanosoma brucei [Fox 1986]
- 7.4-9.1; Trypanosoma brucei [Subramanya 2006]

Temperature optimum:
- 37 °C (assay at); Trypanosoma brucei, Mus musculus [Hereld 1986, Fouchier 1990, Morris 1995]

Thermal stability:
- 37 °C (10 min, stable); Trypanosoma brucei [Hereld 1986]
- 50 °C (10 min, inactivation); Trypanosoma brucei [Hereld 1986]

Stability:
- GPI-PLC is very stable, maintaining full activity at 4°C for 1-2 months; Trypanosoma brucei [Fox 1986]
- the enzyme is not sensitive to trypsin digest in live cells; Trypanosoma brucei, Trypanosoma congolense [Sunter 2013]

Storage:
- -70°C, in crude membranes, 6 months; Trypanosoma brucei [Hereld 1986]
- -70°C, purified enzyme preparation, at least 2 months; Trypanosoma brucei [Hereld 1986]
- 4°C, 30% loss within 5 days, 10% loss of activity in the presence of 50% glycerol; Trypanosoma brucei [Hereld 1986]

Cloning:
- expression in Escherichia coli; Trypanosoma brucei [Mensa-Wilmot 1995, Armah 1999, Paturiaux-Hanocq 2000]
- expression in Leishmania major; Trypanosoma brucei [Zheng 2004]
- expression in Xenopus oocytes; Trypanosoma brucei [Paturiaux-Hanocq 2000]
- expression of a teracycline-inducible GPIPLC-gene in conditional knock-out bloodstraem forms and in procyclic cell line; Trypanosoma brucei [Ochatt 1999]
- expression of the PLC elimination construct in Trypanosoma brucei; Trypanosoma brucei [Webb 1997, Carrington 1998]
- mutants subcloned into pLew82(DLUC) vector, Cys mutants stably expressed in strain RUMP528; Trypanosoma brucei [Subramanya 2006]
- overexpression in Escherichia coli; Trypanosoma brucei [Carnall 1997]

Purification:
- anion exchange chromatography on DEAE-cellulose followed by chromatography on phosphatidylinositol-Sepharose; Trypanosoma brucei [Fox 1986]
- partial; Arachis hypogaea [Butikofer 1993]
- recombinant protein; Trypanosoma brucei [Mensa-Wilmot 1995, Carnall 1997]
- solubilized by n-octyl glucoside; Trypanosoma brucei [Hereld 1986]

Application:
- medicine (GDE3 overexpression depletes urokinase receptor uPAR from distinct basolateral membrane domains in breast cancer cells, resulting in a less transformed phenotype, it slows tumor growth in a xenograft model and correlates with prolonged survival in patients); Homo sapiens [Van Veen 2017]
- medicine (importance of repeated cell divisions in controlling the steady-state amount of GPI-PLCp during differentiation of the African trypanosome); Trypanosoma brucei [Subramanya 2010]
- medicine (the relegation of short stumpy surface GPI-PLC to a secondary role in differentiation suggests that it may play a more important role as a virulence factor within the mammalian host); Trypanosoma brucei [Gruszynski 2006]

Enzyme: EC 4.6.1.14: glycosylphosphatidylinositol diacylglycerol-lyase.
Names used:
- GDE3; Homo sapiens [Van Veen 2017]
- glycan-phosphatidylinositol-specific phospholipase C; Trypanosoma brucei [Fox 1986]
- glycosylphosphatidylinositol phospholipase C; Trypanosoma brucei, Trypanosoma congolense [Sunter 2013]
- glycosylphosphatidylinositol-specific phospholipase C; Rattus norvegicus, Trypanosoma brucei, Bacillus cereus [Müller 2005, Zheng 2004, Gruszynski 2006, Subramanya 2006, Subramanya 2009, Mueller 2008]
- glycosylphosphatidylinositol-specific phospholipase C (regulates transferrin endocytosis in the African trypanosome, surmise that GPI-PLC regulates transferrin endocytosis in Trypanosoma brucei); Trypanosoma brucei [Subramanya 2009]
- glycosylphosphatidylinositol-specific phospholipase D; Mus musculus [Xing 2010]
- GPI-PC; Trypanosoma brucei [Fox 1986]
- GPI-phosphatidylinositol-phospholipase C; Trypanosoma brucei [Davies 2010]
- GPI-phospholipase C; Trypanosoma brucei [Subramanya 2010]
- GPI-phospholipase C polypeptide; Trypanosoma brucei [Subramanya 2010]
- GPI-PLC; Rattus norvegicus, Trypanosoma brucei, Bacillus cereus, Trypanosoma congolense [Müller 2005, Zheng 2004, Gruszynski 2006, Subramanya 2006, Subramanya 2009, Mueller 2008, Davies 2010, Sunter 2013]
- GPI-PLC enzyme; Trypanosoma brucei [Subramanya 2009]
- GPI-PLCp; Trypanosoma brucei [Subramanya 2010]
- GPI-PLD; Mus musculus [Xing 2010]

References:
[Fox 1986] Fox, J.A.; Duszenko, M.; Ferguson, M.A.J.; Low, M.G.; Cross, G.A.M. Purification and characterization of a novel glycan-phosphatidylinositol-specific phospholipase C from Trypanosoma brucei (1986), J. Biol. Chem., 261, 15767-15771.
[Hereld 1986] Hereld, D.; Krakow, J.L.; Bangs, J.D.; Hart, G.W.; Englund, P.T. A phospholipase C from Trypanosoma brucei which selectively cleaves the glycolipid on the variant surface glycoprotein (1986), J. Biol. Chem., 261, 13813-13819.
[Fouchier 1990] Fouchier, F.; Baltz, T.; Rougon, G. Identification of glycosylphosphatidylinositol-specific phospholipases C in mouse brain membranes (1990), Biochem. J., 269, 321-327.
[Morris 1995] Morris, J.C.; Ping-Sheng, L.; Shen, T.Y.; Mensa-Wilmot, K. Glycan requirements of glycosylphosphatidylinositol phospholipase C from Trypanosoma brucei. Glucosaminylinositol derivatives inhibit phosphatidylinositol phospholipase C (1995), J. Biol. Chem., 270, 2517-2524.
[Butikofer 1993] Butikofer, P.; Brodbeck, U. Partial purification and characterization of a (glycosyl) inositol phospholipid-specific phospholipase C from peanut (1993), J. Biol. Chem., 268, 17794-17802.
[Mensa-Wilmot 1995] Mensa-Wilmot, K.; Morris, J.C.; Al-Qahtani, A.; Englund, P.T. Purification and use of recombinant glycosylphosphatidylinositol-phospholipase C (1995), Methods Enzymol., 250, 641-655.
[Webb 1997] Webb, H.; Carnall, N.; Vanhamme, L.; Rolin, S.; Van Den Abbeele, J.; Welburn, S.; Pays, E.; Carrington, M. The GPI-phospholipase C of Trypanosoma brucei is nonessential but influences parasitemia in mice (1997), J. Cell. Biol., 139, 103-114.
[Carnall 1997] Carnall, N.; Webb, H.; Carrington, M. Mutagenesis study of the glycosylphosphatidylinositol phospholipase C of Trypanosoma brucei (1997), Mol. Biochem. Parasitol., 90, 423-432.
[Carrington 1998] Carrington, M.; Carnall, N.; Crow, M.S.; Gaud, A.; Redpath, M.B.; Wasunna, C.L.; Webb, H. The properties and function of the glycosylphosphatidylinositol-phospholipase C in Trypanosoma brucei (1998), Mol. Biochem. Parasitol., 91, 153-164.
[Armah 1999] Armah, D.A.; Mensa-Wilmot, K. S-myristoylation of a glycosylphosphatidylinositol-specific phospholipase C in Trypanosoma brucei (1999), J. Biol. Chem., 274, 5931-5938.
[Ochatt 1999] Ochatt, C.M.; Buetikofer, P.; Navarro, M.; Wirtz, E.; Boschung, M.; Armah, D.; Cross, G.A. Conditional expression of glycosylphosphatidylinositol phospholipase C in Trypanosoma brucei (1999), Mol. Biochem. Parasitol., 103, 35-48.
[Armah 2000] Armah, D.A.; Mensa-Wilmot, K. Tetramerization of glycosylphosphatidylinositol-specific phospholipase C from Trypanosoma brucei (2000), J. Biol. Chem., 275, 19334-19342.
[Paturiaux-Hanocq 2000] Paturiaux-Hanocq, F.; Hanocq-Quertier, J.; de Almeida, M.L.; Nolan, D.P.; Pays, A.; Vanhamme, L.; Van den Abbeele, J.; Wasunna, C.L.; Carrington, M.; Pays, E. A role for the dynamic acylation of a cluster of cysteine residues in regulating the activity of the glycosylphosphatidylinositol-specific phospholipase C of Trypanosoma brucei (2000), J. Biol. Chem., 275, 12147-12155.
[Müller 2005] Müller, G.; Schulz, A.; Wied, S.; Frick, W. Regulation of lipid raft proteins by glimepiride- and insulin-induced glycosylphosphatidylinositol-specific phospholipase C in rat adipocytes (2005), Biochem. Pharmacol., 69, 761-780.
[Zheng 2004] Zheng, Z.; Butler, K.D.; Tweten, R.K.; Mensa-Wilmot, K. Endosomes, glycosomes, and glycosylphosphatidylinositol catabolism in Leishmania major (2004), J. Biol. Chem., 279, 42106-42113.
[Gruszynski 2006] Gruszynski, A.E.; van Deursen, F.J.; Albareda, M.C.; Best, A.; Chaudhary, K.; Cliffe, L.J.; Del Rio, L.; Dunn, J.D.; Ellis, L.; Evans, K.J.; Figueiredo, J.M.; Malmquist, N.A.; Omosun, Y.; Palenchar, J.B.; Prickett, S.; Punkosdy, G.A.; van Dooren, G.; Wang, Q.; Menon, A.K.; Matthews, K.R.; Bangs, J.D. Regulation of surface coat exchange by differentiating African trypanosomes (2006), Mol. Biochem. Parasitol., 147, 211-223.
[Subramanya 2006] Subramanya, S.; Mensa-Wilmot, K. Regulated cleavage of intracellular glycosylphosphatidylinositol in a trypanosome. Peroxisome-to-endoplasmic reticulum translocation of a phospholipase C (2006), FEBS J., 273, 2110-2126.
[Subramanya 2009] Subramanya, S.; Hardin, C.F.; Steverding, D.; Mensa-Wilmot, K. Glycosylphosphatidylinositol-specific phospholipase C regulates transferrin endocytosis in the African trypanosome (2009), Biochem. J., 417, 685-694.
[Mueller 2008] Mueller, G.; Wied, S.; Jung, C.; Over, S. Hydrogen peroxide-induced translocation of glycolipid-anchored (c)AMP-hydrolases to lipid droplets mediates inhibition of lipolysis in rat adipocytes (2008), Br. J. Pharmacol., 154, 901-913.
[Subramanya 2010] Subramanya, S.; Armah, D.A.; Mensa-Wilmot, K. Trypanosoma brucei: reduction of GPI-phospholipase C protein during differentiation is dependent on replication of newly transformed cells (2010), Exp. Parasitol., 125, 222-229.
[Davies 2010] Davies, A.; Kadurin, I.; Alvarez-Laviada, A.; Douglas, L.; Nieto-Rostro, M.; Bauer, C.S.; Pratt, W.S.; Dolphin, A.C. The alpha2delta subunits of voltage-gated calcium channels form GPI-anchored proteins, a posttranslational modification essential for function (2010), Proc. Natl. Acad. Sci. USA, 107, 1654-1659.
[Xing 2010] Xing, Y.; Gu, Y.; Xu, L.C.; Siedlecki, C.A.; Donahue, H.J.; You, J. Effects of membrane cholesterol depletion and GPI-anchored protein reduction on osteoblastic mechanotransduction (2010), J. Cell. Physiol., 226, 2350,235-9.
[Sunter 2013] Sunter, J.; Webb, H.; Carrington, M. Determinants of GPI-PLC localisation to the flagellum and access to GPI-anchored substrates in trypanosomes (2013), PLoS Pathog., 9, e1003566.
[Van Veen 2017] Van Veen, M.; Matas-Rico, E.; van de Wetering, K.; Leyton-Puig, D.; Kedziora, K.; de Lorenzi, V.; Stijf-Bultsma, Y.; van den Broek, B.; Jalink, K.; Sidenius, N.; Perrakis, A.; Moolenaar, W. Negative regulation of urokinase receptor activity by a GPI-specific phospholipase C in breast cancer cells (2017), eLife, 6, e23649 .